Automatic matches of the figure's words to Homo sapiens gene names (unchecked): SRC, GRB2, CRKL, CRK, RAC1, HRAS, RAF1

Caption: H. pylori CagA cracks the host signaling via its interaction with Crk. CagA translocated from H. pylori into the host cell is tyrosine phosphorylated by SFKs and interacts with Crk/Crk-L adaptors. Crk is involved in MAPK activation leading to cell growth and proliferation through the Crk/SoS1/H-Ras/Raf1 and Crk/C3G/Rap1/B-Raf pathways. Crk also promotes Rac1 activity through the Crk/Dock180/ELMO pathway. Activated Rac1 induces actin reorganization by stimulating downstream effectors such as WAVE family proteins. These motogenic, mitogenic, and morphologic effects downstream of CagA/Crk signaling are required for H. pylori–induced cell scattering/hummingbird phenotype and cell–cell dissociation.
Paper: Interaction of CagA with Crk plays an important role in Helicobacter pylori–induced loss of gastric epithelial cell adhesion. Masato Suzuki, et al. J Exp Med. 2005 Nov 7;202(9):1235-1247. PMC2213224, F8
Pathway figure: Interaction of CagA with Crk plays an important role in Helicobacter pylori–induced loss of gastric epithelial cell adhesion
